Candidate Homo sapiens genes, from OCR of the figure and alias matching: NDRG1, MIR520H, SMAD7, EGR1
Candidate Mus musculus genes, from OCR of the figure and alias matching: Ndrg1, Smad7, Egr1, oh

Caption: A schematic diagram depicting the mechanism of nitroxoline-mediated EGR1/circNDRG1/miR-520h/smad7/EMT signaling pathway in bladder cancer.
Paper: Nitroxoline suppresses metastasis in bladder cancer via EGR1/circNDRG1/miR-520h/smad7/EMT signaling pathway. Liangliang Ren, et al. Int J Biol Sci. 2022;18(13):5207-5220. PMC9379395, F8
Pathway figure: Nitroxoline suppresses metastasis in bladder cancer via EGR1/circNDRG1/miR-520h/smad7/EMT signaling pathway
